Possible Homo sapiens genes, matched automatically to the figure's text: RNLS, AARS1, DDT, ARID5B, G6PD, MTHFD2, MANBA, LOXL2, LUM, EPOR, CCNG2, NPTX1, LRRC8C, GBP2, RAPGEF4, GBP5, CCDC80, GBP1

Caption: Amino acid metabolism, molecular transport and small molecule biochemistry network following altered plane of nutrition for the first 21 weeks of life in skeletal muscle tissue of heifer calves. The network (network 5) is displayed graphically as nodes (genes). The node colour intensity indicates the expression of genes; with red representing up-regulation and green, down-regulation in calves fed the High plane of nutrition compared to those fed a moderate plane of nutrition up to 21 weeks of age. The network image was generated through the use of IPA (QIAGEN Inc., https://www.qiagenbio-informatics.com/products/ingenuity-pathway-analysis21)
Paper: Effect of enhanced early life nutrition on the M. longissimus thoracis et lumborum transcriptome of crossbred beef heifer calves. Kate Keogh, et al. Sci Rep. 2025;15(NA). PMC12216419, F2
Pathway figure: Amino acid metabolism, molecular transport and small molecule biochemistry network following altered plane of nutrition for the first 21 weeks of life in skeletal muscle tissue of heifer calves
